Enzyme: UDP-GalNAc:alpha-D-GalNAc-diphosphoundecaprenol alpha-1,3-N-acetylgalactosaminyltransferase
EC 2.4.1.306
Class: Transferases > Glycosyltransferases > Hexosyltransferases
Systematic name: UDP-N-acetyl-alpha-D-galactosamine:N-acetyl-alpha-D-galactosaminyl-diphospho-ditrans,octacis-undecaprenol alpha-1,3-N-acetyl-D-galactosyltransferase
Also called: WbnH

[Reaction]
* UDP-N-acetyl-alpha-D-galactosamine + N-acetyl-alpha-D-galactosaminyl-diphospho-ditrans,octacis-undecaprenol = UDP + alpha-D-GalNAc-(1->3)-alpha-D-GalNAc-diphospho-ditrans,octacis-undecaprenol

[Reactions in KEGG]
* UDP-N-acetyl-D-galactosamine + N-Acetyl-alpha-D-galactosaminyl-diphospho-ditrans,octacis-undecaprenol <=> UDP + alpha-D-GalNAc-(1->3)-alpha-D-GalNAc-diphospho-ditrans,octacis-undecaprenol (R10435)

[Substrates]
* UDP-N-acetyl-alpha-D-galactosamine; N-acetyl-alpha-D-galactosaminyl-diphospho-ditrans,octacis-undecaprenol

[Products]
* UDP; alpha-D-GalNAc-(1->3)-alpha-D-GalNAc-diphospho-ditrans,octacis-undecaprenol

[Comment]
* The enzyme is involved in the the biosynthesis of the O-polysaccharide repeating unit of Escherichia coli serotype O86.

[Orthologs]
* O86/O127-antigen biosynthesis alpha-1,3-N-acetylgalactosaminyltransferase (wbnH, wbiN, K21365)

[History]
* EC 2.4.1.306 created 2013

[References]
* Yi W et al. The wbnH gene of Escherichia coli O86:H2 encodes an alpha-1,3-N-acetylgalactosaminyl transferase involved in the O-repeating unit biosynthesis. Biochem Biophys Res Commun 344:631-9 (2006) PMID:16630548
